MIBiG BGC0002433: azotobactin D

Organism: Azotobacter vinelandii DJ (NCBI taxon 322710)
Biosynthetic class: NRPS, Type I
Locus: CP001157.1, positions 2560619-2622439
Annotation: completeness unknown, quality questionable.

Compounds
- azotobactin D: SMILES CC(=O)N(O)CCC[C@@H](NC(=O)[C@H](CCO)NC(=O)[C@@H](CCCNC(N)=O)NC(=O)[C@H](CO)NC(=O)[C@H](NC(=O)CNC(=O)[C@H](CCO)NC(=O)[C@@H](CO)NC(=O)[C@H](CC(=O)O)NC(=O)C1CCN2C(=O)[NH]C3=C2N1C1=CC(=O)C(O)=CC1=C3)[C@@H](O)C(=O)O)C(=O)N[C@H]1CCOC1=O; database ids npatlas:NPA033086

Genes, in cluster order
- Avin_25550 (ACO78735.1; 807 aa, - strand): TonB-dependent siderophore receptor/ferripyoverdine receptor. predicted role: transport
- Avin_25560 (ACO78736.1; 2878 aa, - strand): Non-ribosomal peptide synthase, PvdD-like protein. predicted role: biosynthetic; domain order Condensation_LCL - AMP-binding - PCP - Epimerization - TIGR01720 - Condensation_DCL - AMP-binding - PCP - Thioesterase
- Avin_25570 (ACO78737.1; 5213 aa, - strand): Non-ribosomal peptide synthase, PvdD/PvdJ-like protein. predicted role: biosynthetic; domain order Condensation_LCL - AMP-binding - PCP - Epimerization - TIGR01720 - Condensation_DCL - AMP-binding - PCP - Condensation_LCL - AMP-binding - PCP - Epimerization - TIGR01720 - Condensation_DCL - AMP-binding - PCP
- Avin_25580 (ACO78738.1; 4747 aa, - strand): Non-ribosomal peptide synthase, PvdJ(2)-like protein. predicted role: biosynthetic; domain order Condensation_LCL - AMP-binding - PCP - Condensation_LCL - AMP-binding - PCP - Epimerization - TIGR01720 - Condensation_DCL - AMP-binding - PCP - Condensation_LCL - AMP-binding - PCP
- Avin_25590 (ACO78739.1; 40 aa, + strand): hypothetical protein
- Avin_25600 (ACO78740.1; 453 aa, + strand): L-ornithine N5-oxygenase-PvdA-like protein. predicted role: biosynthetic; domains Orn_monoox
- Avin_25610 (ACO78741.1; 327 aa, - strand): pyoverdine biosynthesis regulatory protein-TauD/TfdA family protein. predicted role: biosynthetic; domain order TauD
- Avin_25620 (ACO78742.1; 248 aa, - strand): Thioesterase. predicted role: biosynthetic, additional; domain order Thioesterase
- Avin_25630 (ACO78743.1; 80 aa, - strand): MbtH-like protein. predicted role: biosynthetic, additional
- Avin_25640 (ACO78744.1; 464 aa, - strand): Diaminobutyrate-2-oxoglutarate aminotransferase. predicted role: biosynthetic, additional; domain order Aminotran_3
- Avin_25650 (ACO78745.1; 4318 aa, - strand): Non-ribosomal peptide synthase:Amino acid adenylation. predicted role: biosynthetic; domain order CAL_domain - PCP - Condensation_LCL - AMP-binding - PCP - Condensation_LCL - AMP-binding - PCP - Epimerization - TIGR01720 - Condensation_DCL - AMP-binding - PCP
- Avin_25660 (ACO78746.1; 159 aa, + strand): RNA polymerase sigma factor, ECF subfamily, PvdS-like protein. predicted role: regulatory

References: PMID 21794033